Reaction: 5-Methyltetrahydrofolate + Menadione <-> 5,10-Methylenetetrahydrofolate + Menadiol (SABIO-RK)

Escherichia coli: methylenetetrahydrofolate reductase [NAD(P)H] (EC 1.5.1.20), metF (P0AEZ1). Source: Methylenetetrahydrofolate reductase from Escherichia coli: elucidation of the kinetic mechanism by steady-state and rapid-reaction studies (PMID 11371181).
  Menadione + 5-Methyltetrahydrofolate => Menadiol + 5,10-Methylenetetrahydrofolate; cofactor FAD; rate law Michaelis-Menten; recombinant; pH 7.2, 25 °C; concentration(Menadione) 0.00014 M, concentration(5-Methyltetrahydrofolate) 1.7e-05 to 0.000507 M, concentration(unknown compound) 7.2e-07 M, concentration(FAD) 3.7e-05 M, Km(5-Methyltetrahydrofolate) 8.5e-05 ± 9e-06 M, kcat 3.2 ± 0.4 s^-1
Escherichia coli: methylenetetrahydrofolate reductase [NAD(P)H] (EC 1.5.1.20), metF (P0AEZ1). Source: Folate activation and catalysis in methylenetetrahydrofolate reductase from Escherichia coli: roles for aspartate 120 and glutamate 28 (PMID 11371182).
  5-Methyltetrahydrofolate + Menadione => 5,10-Methylenetetrahydrofolate + Menadiol; cofactor FAD
  values for mutant Asp120Asn His-tag, pH 7.2, 25.0 °C: Km(5-Methyltetrahydrofolate) 0.000106 M, kcat(5-Methyltetrahydrofolate) 0.087 s^-1
Homo sapiens: methylenetetrahydrofolate reductase [NAD(P)H] (EC 1.5.1.20), MTHFR (P42898). Source: Purification and characterization of methylenetetrahydrofolate reductase from human cadaver liver (PMID 2383427).
  Menadione + 5-Methyltetrahydrofolate => Menadiol + 5,10-Methylenetetrahydrofolate; tissue liver; cofactor FAD; pH 6.3, 37 °C; Km(5-Methyltetrahydrofolate) 3.8e-05 M, concentration(FAD) 5.4e-05 M, concentration(Menadione) 3.7e-08 M, concentration(5-Methyltetrahydrofolate) 0 to 8e-05 M
Sus scrofa: methylenetetrahydrofolate reductase [NAD(P)H] (EC 1.5.1.20). Source: Purification and properties of methylenetetrahydrofolate reductase from pig liver (PMID 6975779).
  5-Methyltetrahydrofolate + Menadione => 5,10-Methylenetetrahydrofolate + Menadiol; tissue liver; cofactor FAD; pH 6.7, 37 °C; concentration(Menadione) 0.000155 M, kcat 25 s^-1, concentration(FAD) 5e-06 M, concentration(5-Methyltetrahydrofolate) 0.00042 M